A drug group

Class:
Blood modifier agent
DG01950  Antithrombotic agent
DG01707  Fibrinolytic
DG01701  Urokinase-type plasminogen activator

Name of this drug group: Urokinase
KEGG drug group DG00162

Members:
D03341  Urokinase (JP18/USAN/INN)  <JP>
D06270  Urokinase alfa (USAN/INN)

Comment:
ATC code: B01AD04
